Reaction: NADPH + PIG3 <-> Enzyme-NADPH complex (SABIO-RK)

Homo sapiens: NADPH:quinone reductase (EC 1.6.5.5), TP53I3 (Q53FA7). Source: Three-dimensional structure and enzymatic function of proapoptotic human p53-inducible quinone oxidoreductase PIG3 (PMID 19349281).
  - NADPH + PIG3 => Enzyme-NADPH complex